Curated chemical-gene interactions, Comparative Toxicogenomics Database
Organism: Rattus norvegicus

The compound results in increased expression of protein:
- Braf, Csn2, G6pc2, G6pd, Gck, Gpd1, Hk2, Insr, Irs2, Klf10, Map2k1, Mapk1, Nck2, Orm1, Pdpk1, Prkcz, Prl, Ptpn1, Shc1, Tg (PMID 17874149)
- Lep (PMID 11899024)

The compound results in increased expression of mRNA:
- Ccl3, Cxcl2 (PMID 11128049)
- Errfi1 (PMID 1472065)

The compound results in decreased expression of protein:
- Fshb, Lhb (PMID 34431458)

The compound results in increased phosphorylation of protein:
- Mapk3, Src (PMID 21575692)

The compound results in decreased activity of protein:
- Cat (PMID 29453945)

Interactions in context:
- the compound promotes the reaction [8-azidoadenosine 5'-triphosphate binds to ABCC1 protein] (PMID 12069597)
- the compound inhibits the reaction [ATP8B1 protein results in increased transport of Phosphatidylserines] (PMID 11584374)
- Indomethacin inhibits the reaction [the compound results in decreased activity of CAT protein] (PMID 34431458)
- Magnesium Sulfate promotes the reaction [the compound results in decreased activity of CAT protein] (PMID 29453945)
- NFKB1 protein affects the reaction [the compound results in increased expression of CXCL2 mRNA] (PMID 11128049)
- RELA protein affects the reaction [the compound results in increased expression of CXCL2 mRNA] (PMID 11128049)
- the compound inhibits the reaction [Fructose results in increased activity of FBP1 protein] (PMID 16920846)
- Indomethacin inhibits the reaction [the compound results in decreased expression of FSHB protein] (PMID 34431458)
- the compound inhibits the reaction [Glucose results in increased activity of G6PC1 protein] (PMID 16920846)
- [Magnesium Sulfate co-treated with the compound] results in decreased activity of GSR protein (PMID 29453945)
- [molybdate co-treated with the compound co-treated with INS1 protein] results in increased phosphorylation of INSR protein (PMID 1321133)
- molybdate promotes the reaction [[the compound co-treated with INS1 protein] results in increased phosphorylation of IRS4 protein] (PMID 1321133)
- [the compound co-treated with INS1 protein] results in increased phosphorylation of INSR protein (PMID 1321133)
- [the compound co-treated with INS1 protein] results in increased phosphorylation of IRS4 protein (PMID 1321133)
- the compound promotes the reaction [[molybdate co-treated with INS1 protein] results in increased phosphorylation of IRS4 protein] (PMID 1321133)
- Indomethacin inhibits the reaction [the compound results in decreased expression of LHB protein] (PMID 34431458)
- [the compound co-treated with ferric chloride] results in increased phosphorylation of MAPK1 protein (PMID 16728372)
- [the compound co-treated with ferric chloride] results in increased phosphorylation of MAPK3 protein (PMID 16728372)
- the compound promotes the reaction [zinc chloride results in increased phosphorylation of MAPK3 protein] (PMID 21575692)
- [Hydrogen Peroxide co-treated with the compound] results in increased phosphorylation of PLD1 protein (PMID 15150437)
- [Hydrogen Peroxide co-treated with the compound] results in increased phosphorylation of [PLD1 protein binds to PRKCA protein] (PMID 15150437)
- [Hydrogen Peroxide co-treated with the compound] results in increased phosphorylation of PRKCA protein (PMID 15150437)
- the compound promotes the reaction [zinc chloride affects the localization of PRKCA protein] (PMID 21575692)
- the compound inhibits the reaction [Fructose results in increased activity of SLC2A5 protein] (PMID 16920846)
- the compound inhibits the reaction [Fructose results in increased expression of SLC2A5 mRNA] (PMID 16920846)
- the compound promotes the reaction [Fructose results in decreased expression of SLC34A2 mRNA] (PMID 18400728)
- the compound promotes the reaction [zinc chloride results in increased phosphorylation of SRC protein] (PMID 21575692)

Effects on cell and tissue processes:
- Indomethacin inhibits the reaction [the compound results in decreased 3-beta-hydroxy-delta5-steroid dehydrogenase activity], in Testis (PMID 34431458)
- Indomethacin inhibits the reaction [the compound results in increased 3-beta-hydroxy-delta5-steroid dehydrogenase activity], in Adrenal Glands (PMID 34431458)
- the compound results in decreased 3-beta-hydroxy-delta5-steroid dehydrogenase activity, in Testis (PMID 34431458)
- the compound results in increased 3-beta-hydroxy-delta5-steroid dehydrogenase activity, in Adrenal Glands (PMID 34431458)
- sabeluzole inhibits the reaction [the compound results in decreased axonal transport], in Embryo, Mammalian, Hippocampus, Neurons, Cells, Cultured (PMID 1377635)
- the compound results in decreased axonal transport, in Embryo, Mammalian, Hippocampus, Neurons, Cells, Cultured (PMID 1377635)
- [the compound co-treated with Magnesium Sulfate] affects cellular calcium ion homeostasis, in Erythrocytes (PMID 30028963)
- the compound affects cellular copper ion homeostasis, in Erythrocytes (PMID 30028963)
- [the compound co-treated with Magnesium Sulfate] affects cellular copper ion homeostasis, in Erythrocytes (PMID 30028963)
- Indomethacin inhibits the reaction [the compound results in increased corticosterone secretion], in Serum (PMID 34431458)
- the compound results in increased corticosterone secretion, in Serum (PMID 34431458)
- Indomethacin inhibits the reaction [the compound results in decreased developmental process involved in reproduction], in Spermatogonia (PMID 34431458)
- Indomethacin inhibits the reaction [the compound results in decreased developmental process involved in reproduction], in Spermatocytes (PMID 34431458)
- Indomethacin inhibits the reaction [the compound results in decreased developmental process involved in reproduction], in Spermatids (PMID 34431458)
- the compound results in decreased developmental process involved in reproduction, in Spermatogonia (PMID 34431458)
- the compound results in decreased developmental process involved in reproduction, in Spermatocytes (PMID 34431458)
- the compound results in decreased developmental process involved in reproduction, in Spermatids (PMID 34431458)
- Indomethacin inhibits the reaction [the compound results in decreased estradiol 17-beta-dehydrogenase activity], in Testis (PMID 34431458)
- the compound results in decreased estradiol 17-beta-dehydrogenase activity, in Testis (PMID 34431458)
- Indomethacin inhibits the reaction [the compound results in decreased glutathione peroxidase activity], in Testis (PMID 34431458)
- the compound promotes the reaction [Magnesium Sulfate results in decreased glutathione peroxidase activity], in Femur, Diaphyses (PMID 29453945)
- the compound results in decreased glutathione peroxidase activity, in Femur, Diaphyses (PMID 29453945)
- the compound results in decreased glutathione peroxidase activity, in Testis (PMID 34431458)
- [Magnesium Sulfate co-treated with the compound] results in increased glutathione transferase activity, in Femur, Diaphyses (PMID 29453945)
- [Magnesium Sulfate co-treated with the compound] results in increased L-ascorbic acid biosynthetic process, in Liver (PMID 29453945)
- [the compound co-treated with Magnesium Sulfate] results in decreased L-ascorbic acid biosynthetic process, in Femur, Diaphyses (PMID 29453945)
- [the compound co-treated with Hydrogen Peroxide] results in increased lipid biosynthetic process, in Adipocytes (PMID 8404595)
- the compound results in increased lipid biosynthetic process, in Adipocytes (PMID 1324726)
- [the compound co-treated with Hydrogen Peroxide] results in decreased lipid catabolic process, in Adipocytes (PMID 8404595)
- [the compound co-treated with Magnesium Sulfate] results in decreased lipid catabolic process, in Femur, Diaphyses (PMID 29453945)
- [the compound co-treated with Magnesium Sulfate] results in increased lipid catabolic process, in Erythrocytes (PMID 30028963)
- the compound results in increased lipid catabolic process, in Erythrocytes (PMID 30028963)
- Indomethacin inhibits the reaction [[the compound results in increased lipid oxidation] which results in increased abundance of Malondialdehyde], in Testis (PMID 34431458)
- the compound results in increased lipid oxidation, in Testis (PMID 34431458)
- [the compound results in increased lipid oxidation] which results in increased abundance of Malondialdehyde, in Testis (PMID 34431458)
- the compound results in increased negative regulation of voltage-gated potassium channel activity involved in ventricular cardiac muscle cell action potential repolarization, in Heart Ventricles, Myocytes, Cardiac, Cells, Cultured (PMID 17303647)
- the compound results in increased positive regulation of glucose import, in Adipocytes, Cells, Cultured (PMID 8725009)
- Indomethacin inhibits the reaction [the compound results in decreased spermatogenesis], in Epididymis (PMID 34431458)
- the compound results in decreased spermatogenesis, in Epididymis (PMID 34431458)
- Indomethacin inhibits the reaction [the compound results in decreased superoxide dismutase activity], in Testis (PMID 34431458)
- the compound promotes the reaction [Magnesium Sulfate results in decreased superoxide dismutase activity], in Femur, Diaphyses (PMID 29453945)
- the compound results in decreased superoxide dismutase activity, in Testis (PMID 34431458)
- Indomethacin inhibits the reaction [[the compound affects testosterone biosynthetic process] which results in decreased abundance of Testosterone], in Serum (PMID 34431458)
- the compound affects testosterone biosynthetic process, in Serum (PMID 34431458)
- [the compound affects testosterone biosynthetic process] which results in decreased abundance of Testosterone, in Serum (PMID 34431458)
- the compound results in increased vasoconstriction, in Liver (PMID 6278135)

Compound: Vanadates (MeSH D014638)
